# Caldariellaquinol
KEGG compound C20623

Properties:
* Formula: C39H68O2S2
* Exact mass: 632.4661
* Mol weight: 633.09

Reactions:
* 2 Caldariellaquinol + Oxygen + n H+ <=> 2 Caldariellaquinone + 2 H2O + n H+ (R10444, EC 7.1.1.4)

Cross-references:
* PubChem: 172232347
